Organism: Homo sapiens

Regulation collected from pathway and interaction resources:
- FOXP3 (Forkhead box protein P3) regulates transcription of [this gene product] [HTRIdb; PMID 20554955]
- Binding partners, no direction known: EEF1D [HINT, IntAct; PMID 33961781, 25416956, 31515488]; SGTA [HuRI, IntAct; PMID 25416956, 31515488, 32296183]; UBQLN4 [HPRD, SPIKE; PMID 16713569, 17145710]

Intercellular roles and location: intracellular

Target: ERP27
Identifier: Q96DN0
Protein name: Endoplasmic reticulum resident protein 27